trehalose degradation II (trehalase)

Organism: Mus musculus
Source: MouseCyc (gene list; steps from MetaCyc)

Identifier: PWY0-1182
Pathway class: Trehalose Degradation
Part of: chitin biosynthesis
Linked pathways: α,α-trehalose -> trehalose biosynthesis I; β-D-glucose 6-phosphate -> glycolysis I (from glucose 6-phosphate)
Expected taxonomic range: Arthropoda; Fungi; Bacteria
Key reactions: trehalase
References: PMID 19725772, 2820965, 8892826, 15128531, 8444853, 1825082

Summary (from the reference record of this pathway):
General Background

There are several alternative pathways for the degradation of trehalose. Depending on the organism, trehalose may enter the cell either through a permease, in which case it remains unmodified, or it may be transported by a phosphotransferase system (PTS), resulting in the phoshorylated trehalose-6-phosphate form. Degradation then proceeds by different mechanisms: Unmodified trehalose may be degraded by a hydrolyzing trehalase (see trehalose degradation II (trehalase)), or it may be split by the action of a trehalose phosphorylase (see trehalose degradation IV and trehalose degradation V). Likewise, trehalose-6-phosphate may be either hydrolyzed by trehalose-6-phosphate hydrolase (see trehalose degradation I (low osmolarity)) or it could be attacked by a trehalose-6-phosphate phosphorylase (see trehalose degradation III).

In insects, trehalose is produced from fat body glycogen and is released into the hemolymph. In many insects, trehalose serves as an extracellular source of sugar via the action of trehalase, an enzyme widely distributed in insect tissues (reviewed in [PMID 19725772]).

About This Pathway

Trehalase enzymes hydrolyze a molecule of α,α-trehalose into two molecules of β-D-glucopyranose.

Escherichia coli K-12 can grow with trehalose as the sole carbon source, and employs different pathways for its degradation under different osmolarity conditions. Under high osmotic conditions external trehalose is hydrolyzed by periplasmic trehalase (TreA) [PMID 2820965]. The resulting glucose molecules are then transported back into the cytoplasm through the glucose PTS [PMID 1825082] (see trehalose degradation VI (periplasmic)).

A second trehalase, the cytoplasmic trehalase (TreF), is active during the transition period between high and low osmolarity. As the cells are shifting their metabolism to adjust to low osmolarity, TreF removes the internal pool of trehalose. The relatively low enzymatic activity of TreF is low enough not to compromise the biosynthesis of trehalose during high osmolarity, yet is sufficient to degrade the accumulated trehalose after the return to normal conditions, when no more biosynthesis occurrs [PMID 8892826].

This trehalose degradation pathway is also used by the yeast Saccharomyces cerevisiae. This organism also has a cytoplasmic and a periplasmic trehalase enzymes [PMID 8444853]. Nth1p, the cytoplasmic enzyme, is required for the hydrolysis of intracellular trehalose, while Ath1p, the periplasmic enzyme, hydrolyzes extracellular trehalose [PMID 15128531].

Reactions in order:
1. α,α-trehalose + H2O => β-D-glucopyranose + α-D-glucopyranose (EC 3.2.1.28; TREHALA-RXN; location: periplasm (sensu Gram-negative Bacteria), cytosol)
2. D-glucopyranose + ATP => D-glucopyranose 6-phosphate + ADP + H+ (EC 2.7.1.1, 2.7.1.2; GLUCOKIN-RXN)

Genes (2): Treh, Gck
